MetaCyc pathway class: Demethylmenaquinol Biosynthesis

ModelSEED biochemistry holds 23 reactions in this class.

Broader classes: Quinol and Quinone Biosynthesis; Cofactor, Prosthetic Group, Electron Carrier, and Vitamin Biosynthesis

Narrower classes: 1,4-Dihydroxy-2-Naphthoate Biosynthesis; Demethylmenaquinol-6 Biosynthesis; Demethylmenaquinol-8 Biosynthesis

Pathways whose reactions all fall in this class (14):
- 1,4-dihydroxy-6-naphthoate biosynthesis II (7 reactions)
- 2-carboxy-1,4-naphthoquinol biosynthesis (8 reactions)
- demethylmenaquinol-4 biosynthesis (1 reactions)
- demethylmenaquinol-6 biosynthesis I (1 reactions)
- demethylmenaquinol-6 biosynthesis II (1 reactions)
- demethylmenaquinol-8 biosynthesis I (1 reactions)
- demethylmenaquinol-8 biosynthesis II (1 reactions)
- demethylmenaquinol-9 biosynthesis (1 reactions)
- hexaprenyl diphosphate biosynthesis (1 reactions)
- nonaprenyl diphosphate biosynthesis I (1 reactions)
- superpathway of demethylmenaquinol-6 biosynthesis I (10 reactions)
- superpathway of demethylmenaquinol-6 biosynthesis II (9 reactions)
- superpathway of demethylmenaquinol-8 biosynthesis I (9 reactions)
- superpathway of demethylmenaquinol-9 biosynthesis (10 reactions)